Organism: Thermodesulfovibrio yellowstonii (strain ATCC 51303 / DSM 11347 / YP87)

Sub-pathway: L-isoleucine from 2-oxobutanoate
Step 2 of 4: Ketol-acid reductoisomerase (NADP(+)), gene ilvC (THEYE_A0653), UniProt B5YJT0, EC 1.1.1.86
  (2R)-2,3-dihydroxy-3-methylbutanoate + NADP(+) = (2S)-2-acetolactate + NADPH + H(+) [RHEA:22068]
  (2R,3R)-2,3-dihydroxy-3-methylpentanoate + NADP(+) = (S)-2-ethyl-2-hydroxy-3-oxobutanoate + NADPH + H(+) [RHEA:13493]
  Cofactors: Mg(2+)
  Function: Involved in the biosynthesis of branched-chain amino acids (BCAA). Catalyzes an alkyl-migration followed by a ketol-acid reduction of (S)-2-acetolactate (S2AL) to yield (R)-2,3-dihydroxy-isovalerate. In the isomerase reaction, S2AL is rearranged via a Mg-dependent methyl migration to produce 3-hydroxy-3-methyl-2-ketobutyrate (HMKB). In the reductase reaction, this 2-ketoacid undergoes a metal-dependent reduction by NADPH to yield (R)-2,3-dihydroxy-isovalerate.
  Evidence for the pathway: by sequence model
Step 3 of 4: Dihydroxy-acid dehydratase, gene ilvD (THEYE_A0862), UniProt B5YKD5, EC 4.2.1.9
  (2R)-2,3-dihydroxy-3-methylbutanoate => 3-methyl-2-oxobutanoate + H2O [RHEA:24809]
  (2R,3R)-2,3-dihydroxy-3-methylpentanoate => (S)-3-methyl-2-oxopentanoate + H2O [RHEA:27694]
  Cofactors: [2Fe-2S] cluster, Mg(2+)
  Evidence for the pathway: by sequence model

Pathway: L-isoleucine biosynthesis (amino-acid biosynthesis) in Thermodesulfovibrio yellowstonii (strain ATCC 51303 / DSM 11347 / YP87).
